Text mining of the figure suggests these Homo sapiens genes: MAPK3, MAPK1, MAPK10, SLC2A4, MAPK9, PIK3CG, PIK3R3, AKT3, PIK3CB, PIK3CD, MAPK8, IRS1, PIK3R4, PIK3R6, AKT1, AKT2, PIK3CA, PIK3R5

Caption: Proposed mechanism whereby GEE ameliorates type 2 diabetes through the regulation of MAPK and PI3K/Akt signaling. Gelidium elegans extract (GEE) stimulates glucose uptake and thus should ameliorate the clinical signs of diabetes, through activation of the phosphatidylinositol-3 kinase (p-PI3K)/protein kinase B (Akt) signaling pathway and suppression of mitogen-activated protein kinase (MAPK) signaling pathways. → indicates stimulation; ┴, inhibition; IR, insulin receptor; GLUT4, glucose transporter type 4; ERK, p44/42 MAPK; JNK; c-Jun N-terminal kinases.
Paper: Gelidium elegans Extract Ameliorates Type 2 Diabetes via Regulation of MAPK and PI3K/Akt Signaling. Jia Choi, et al. Nutrients. 2018 Jan;10(1):51. PMC5793279, F6
Pathway figure: Gelidium elegans extract and type 2 diabetes via MAPK and PI3K/Akt signaling
